Adenosine Triphosphate
Canis lupus familiaris, Comparative Toxicogenomics Database, MeSH D000255

Effects on cell and tissue processes:
- [Uric Acid affects ATP metabolic process] which results in increased abundance of Adenosine Triphosphate, in Madin Darby Canine Kidney Cells, Intracellular Space (PMID 32991862)
- 1-(6-((3-methoxyestra-1,3,5(10)-trien-17-yl)amino)hexyl)-1H-pyrrole-2,5-dione inhibits the reaction [[Adenosine Triphosphate affects cellular calcium ion homeostasis] which results in increased abundance of Calcium], in Madin Darby Canine Kidney Cells (PMID 25636639)
- Adenosine Triphosphate affects cellular calcium ion homeostasis, in Madin Darby Canine Kidney Cells (PMID 10455302, 25636639)
- [Adenosine Triphosphate affects cellular calcium ion homeostasis] which results in increased abundance of Calcium, in Madin Darby Canine Kidney Cells (PMID 25636639)
- Thapsigargin inhibits the reaction [Adenosine Triphosphate affects cellular calcium ion homeostasis], in Madin Darby Canine Kidney Cells (PMID 10455302)
- Adenosine Triphosphate inhibits the reaction [Potassium Chloride results in increased vasoconstriction], in Coronary Vessels, Arteries (PMID 9369346)
- Adenosine Triphosphate results in increased vasoconstriction, in Splenic Artery (PMID 12823258, 8925875)
- Adenosine Triphosphate results in increased vasoconstriction, in Mesenteric Arteries (PMID 3753099)
- Adenosine Triphosphate results in increased vasoconstriction, in Coronary Vessels, Arteries (PMID 9369346)
- Adenosine Triphosphate results in increased vasoconstriction, in Ear, Arteries (PMID 9314030)
- alpha,beta-methyleneadenosine 5'-triphosphate inhibits the reaction [Adenosine Triphosphate results in increased vasoconstriction], in Splenic Artery (PMID 12823258, 8925875)
- alpha,beta-methyleneadenosine 5'-triphosphate inhibits the reaction [Adenosine Triphosphate results in increased vasoconstriction], in Ear, Arteries (PMID 9314030)
- Aminophylline inhibits the reaction [Adenosine Triphosphate results in increased vasoconstriction], in Mesenteric Arteries (PMID 3753099)
- Diltiazem inhibits the reaction [Adenosine Triphosphate results in increased vasoconstriction], in Mesenteric Arteries (PMID 3753099)
- Cibacron Blue F 3GA inhibits the reaction [Adenosine Triphosphate results in increased vasodilation], in Coronary Vessels, Arteries (PMID 9369346)
- Nitric Oxide deficiency inhibits the reaction [Adenosine Triphosphate results in increased vasodilation], in Coronary Vessels, Arteries (PMID 9369346)
